MNXR118820: reaction in the MetaNetX namespace

Reaction: S-adenosyl-L-homocysteine + H(+) + gardenin B = S-adenosyl-L-methionine + 8-hydroxysalvigenin
Mass and charge balanced.
EC numbers: 2.1.1

The same reaction in each source database:
- MetaCyc RXN-14639: S-adenosyl-L-methionine + 8-hydroxy-salvigenin => H+ + S-adenosyl-L-homocysteine + gardenin B
- ModelSEED rxn47675: S-Adenosyl-L-methionine + 4H-1-benzopyran-4-one, 5,8-dihydroxy-6,7-dimethoxy-2-(4-methoxyphenyl)- = S-Adenosyl-homocysteine + H+ + Gardenin B
